phthiocerol precursor bound ACP (cpd16026) in ModelSEED biochemistry

formula C43H81N2O11PRS, charge -1, mass 865.0

BiGG prephthACP

Formed in:
- ACP + phthiocerol precursor bound coenzyme A <=> CoA + 2 H+ + phthiocerol precursor bound ACP (rxn10720)
- 10 NADPH + 14 H+ + 2 Malonyl-CoA + 2 D-methylmalonyl-CoA + eicosanoyl-ACP <=> 5 H2O + 10 NADP + 4 CoA + 2 CO2 + phthiocerol precursor bound ACP (rxn10723)
Consumed in:
- H2O + phthiocerol precursor bound ACP <=> ACP + phthiocerol precursor (rxn10699)